Relations of Homo sapiens PACS2 in Comparative Toxicogenomics Database, through Pathway Commons

PACS2 is affected by Aflatoxin B2 alpha [PMID 30157460]; FR900359 [PMID 37730182]; N(alpha)-methyl-L-tryptophan [PMID 31054353]; aflatoxin B1 [PMID 30157460]; aristolochic acid A [PMID 33212167]; atrazine [PMID 22378314]; benzo[a]pyrene [PMID 20064835, 27901495, 30157460]; bisphenol A [PMID 31601247]; butanal [PMID 26079696]; caffeine [PMID 35688186]; doxorubicin [PMID 29803840]; homocysteine [PMID 33751715]; lead(0) [PMID 19921347]; methylmercury chloride [PMID 28001369]; paracetamol [PMID 22230336, 25704631]; perfluorohexanesulfonic acid [PMID 25812627]; perfluorononanoic acid [PMID 25812627]; perfluorooctane-1-sulfonic acid [PMID 25812627]; perfluorooctanoic acid [PMID 25812627]; sunitinib [PMID 31533062]; valproic acid [PMID 28001369].